Organism: Paracoccus denitrificans (strain Pd 1222)

Member: Bifunctional protein GlmU, gene glmU (Pden_0618), UniProt A1AZN6, EC 2.7.7.23, 2.3.1.157
  alpha-D-glucosamine 1-phosphate + acetyl-CoA = N-acetyl-alpha-D-glucosamine 1-phosphate + CoA + H(+) [RHEA:13725]
  N-acetyl-alpha-D-glucosamine 1-phosphate + UTP + H(+) = UDP-N-acetyl-alpha-D-glucosamine + diphosphate [RHEA:13509]
  Cofactors: Mg(2+)
  Location: Cytoplasm
  Function: Catalyzes the last two sequential reactions in the de novo biosynthetic pathway for UDP-N-acetylglucosamine (UDP-GlcNAc). The C-terminal domain catalyzes the transfer of acetyl group from acetyl coenzyme A to glucosamine-1-phosphate (GlcN-1-P) to produce N-acetylglucosamine-1-phosphate (GlcNAc-1-P), which is converted into UDP-GlcNAc by the transfer of uridine 5-monophosphate (from uridine 5-triphosphate), a reaction catalyzed by the N-terminal domain.
  Evidence for the pathway: by sequence model
Member: UDP-3-O-acylglucosamine N-acyltransferase, gene lpxD (Pden_1241), UniProt A1B1F2, EC 2.3.1.191
  a UDP-3-O-[(3R)-3-hydroxyacyl]-alpha-D-glucosamine + a (3R)-hydroxyacyl-[ACP] = a UDP-2-N,3-O-bis[(3R)-3-hydroxyacyl]-alpha-D-glucosamine + holo-[ACP] + H(+) [RHEA:53836]
  Function: Catalyzes the N-acylation of UDP-3-O-acylglucosamine using 3-hydroxyacyl-ACP as the acyl donor. Is involved in the biosynthesis of lipid A, a phosphorylated glycolipid that anchors the lipopolysaccharide to the outer membrane of the cell.
  Evidence for the pathway: by sequence model

Pathway: LPS lipid A biosynthesis (bacterial outer membrane biogenesis) in Paracoccus denitrificans (strain Pd 1222).
